Cytochrome P450 26A1 (CYP26A1, UniProt O43174)

Organism: Homo sapiens
Cofactors: Heme
EC: 1.14.-.-

Function
Plays a key role in retinoic acid metabolism. Acts on retinoids, including all-trans-retinoic acid (RA) and its stereoisomer 9-cis-RA. Capable of both 4-hydroxylation and 18- hydroxylation. Responsible for generation of several hydroxylated forms of RA, including 4-OH-RA, 4-oxo-RA and 18-OH-RA

Reactions catalysed
Vitamin A => 4-Oxoretinol
all-trans-Retinoic acid => 4-Hydroxyretinoic acid
4-Hydroxyretinoic acid => 4-oxo-Retinoic acid
all-trans-Retinoic acid => all-trans-18-Hydroxyretinoic acid